Pathway figure: Proposed biosynthetic pathway for production of azanigerones from the aza cluster
Paper: Discovery and Characterization of a Silent Gene Cluster that Produces Azaphilones from Aspergillus niger ATCC 1015 Reveal a Hydroxylation-Mediated Pyran-Ring Formation. Angelica O. Zabala, et al. Chem Biol. ;19(8):1049-1059. PMC3428717, F6
